Organism: Homo sapiens
Source: PhosphoSitePlus regulatory sites

Modified sites with a known effect (1):
- S67 phosphorylation: RQLRKVRsVELDQLP | function: molecular association, regulation | protein binding: JNK1 (disrupted) | PMID 12228228

Protein: MAP3K1 (mitogen-activated protein kinase kinase kinase 1)
Protein type: EC 2.7.11.25; KINASE; Kinase, protein; Ligase; Protein kinase, STE; Protein kinase, Ser/Thr (non-receptor); UBIQUITIN LIGASE; Ubiquitin conjugating system; Ubiquitin ligase
UniProt: Q13233
